Reaction: Phosphatidylcholine(18:1(9Z)/20:4(5Z,8Z,11Z,14Z)) (MNXM1093772) + 2 NADH (MNXM10) + 2 Ferricytochrome b5 (MNXM726596) + O2 (MNXM735438) = Phosphatidylcholine(18:1(9Z)/20:5(5Z,8Z,11Z,14Z,17Z)) (MNXM1093773) + 2 Ferrocytochrome b5 (MNXM726614) + 2 NAD(+) (MNXM8) + 2 H2O (WATER)
Not balanced or not checked.
Compounds:
- Phosphatidylcholine(18:1(9Z)/20:4(5Z,8Z,11Z,14Z)) (MNXM1093772; biggM:pc1819Z204n6)
- NADH (MNXM10; chebi:57945), C21H27N7O14P2, charge -2, SMILES NC(=O)C1=CN([C@@H]2O[C@H](COP(=O)([O-])OP(=O)([O-])OC[C@H]3O[C@@H](N4C=NC5=C4N=CN=C5N)[C@H](O)[C@@H]3O)[C@@H](O)[C@H]2O)C=CC1
- Ferricytochrome b5 (MNXM726596; biggM:ficytb5)
- O2 (MNXM735438; chebi:15379), O2, charge 0, SMILES O=O
- Phosphatidylcholine(18:1(9Z)/20:5(5Z,8Z,11Z,14Z,17Z)) (MNXM1093773; biggM:pc1819Z205n3)
- Ferrocytochrome b5 (MNXM726614; biggM:focytb5)
- NAD(+) (MNXM8; chebi:57540), C21H26N7O14P2, charge -1, SMILES NC(=O)C1=CC=C[N+]([C@@H]2O[C@H](COP(=O)([O-])OP(=O)([O-])OC[C@H]3O[C@@H](N4C=NC5=C4N=CN=C5N)[C@H](O)[C@@H]3O)[C@@H](O)[C@H]2O)=C1
- H2O (WATER; mnx:WATER), H2O, charge 0, SMILES [H]O[H]

The same reaction in each source database:
- BiGG: 2 H2O H2O + 2 Nicotinamide adenine dinucleotide + 2 Ferrocytochrome b5 + Phosphatidylcholine(18:1(9Z)/20:5(5Z,8Z,11Z,14Z,17Z)) = 2 Nicotinamide adenine dinucleotide - reduced + O2 O2 + 2 Ferricytochrome b5 + Phosphatidylcholine(18:1(9Z)/20:4(5Z,8Z,11Z,14Z))

Names: Omega-3 desaturase (18:1(9Z)/20:5(5Z,8Z,11Z,14Z,17Z))(PC sn-2)

Source identifiers: BiGG PCW3DS_OLE_EPA_sn2_c
MetaNetX MNXR160458
